MNXR193382: reaction in the MetaNetX namespace

Reaction: (11S,16S)-ent-kauran-11,16-epoxy-19-oate (MNXM1132439) + 2 an oxidized ferredoxin [iron-sulfur] cluster (MNXM178) + 2 H2O (WATER) = 2 a reduced ferredoxin [iron-sulfur] cluster (MNXM169) + H(+) (MNXM1) + O2 (MNXM735438) + ent-16alpha-hydroxy-kauran-19-oic acid (MNXM746362)
Mass and charge balanced.
Compounds:
- (11S,16S)-ent-kauran-11,16-epoxy-19-oate (MNXM1132439; metacycM:CPD-23582), C20H29O3, charge -1, SMILES CC12C[C@@]34CC[C@H]5[C@@](C)(CCC[C@@]5(C)C(=O)[O-])[C@@H]3CC(O1)[C@@H]2C4
- an oxidized ferredoxin [iron-sulfur] cluster (MNXM178; metacycM:Oxidized-ferredoxins), Fe2S2*8, charge 2, SMILES [*][*][Fe+3]1([*][*])[S-2][Fe+3]([*][*])([*][*])[S-2]1
- H2O (WATER; mnx:WATER), H2O, charge 0, SMILES [H]O[H]
- a reduced ferredoxin [iron-sulfur] cluster (MNXM169; metacycM:Reduced-ferredoxins), Fe2S2*8, charge 1, SMILES [*][*][Fe+2]1([*][*])[S-2][Fe+3]([*][*])([*][*])[S-2]1
- H(+) (MNXM1; mnx:PROTON), H, charge 1, SMILES [H+]
- O2 (MNXM735438; chebi:15379), O2, charge 0, SMILES O=O
- ent-16alpha-hydroxy-kauran-19-oic acid (MNXM746362; chebi:141148), C20H32O3, charge 0, SMILES C[C@@]12CCC[C@@](C)(C(=O)O)[C@H]1CC[C@@]13C[C@@H](CC[C@H]12)[C@](C)(O)C3
EC numbers: 1.14.19

The same reaction in each source database:
- MetaCyc RXN-21747: (16R)-hydroxy-ent-kauran-19-oate + dioxygen + 2 a reduced ferredoxin [iron-sulfur] cluster + 2 H+ => (11S,16S)-ent-kauran-11,16-epoxy-19-oate + 2 H2O + 2 an oxidized ferredoxin [iron-sulfur] cluster
